# Chemokine
Organism: Mus musculus
Source: Baccin 2020

Ligand -> receptor pairs (+ joins subunits):
- Ccl11 -> Ccr2 (secreted ligand; curators' verdict: correct; PMID 9195948, 12554737, 15207250, 9276730, 11264152, 12149192, 9115216)
- Ccl11 -> Ccr5 (secreted ligand; curators' verdict: correct; PMID 12964882, 10477718, 9790730, 11264152, 9468473)
- Ccl19 -> Ccr7 (secreted ligand; curators' verdict: correct; PMID 11342595, 9153236, 9507024)
- Ccl19 -> Ccrl2 (secreted ligand; curators' verdict: correct; PMID 20002784)
- Ccl19 -> Cxcr3 (secreted ligand; curators' verdict: correct; PMID 9660793)
- Ccl2 -> Ccr2 (secreted ligand; curators' verdict: correct; PMID 24890717)
- Ccl21a -> Ccr7 (secreted ligand; curators' verdict: correct; PMID 11970971, 9507024, 9585422)
- Ccl21a -> Cxcr3 (secreted ligand; curators' verdict: correct; PMID 26888559)
- Ccl25 -> Ccr9 (secreted ligand; curators' verdict: correct; PMID 11159507, 10229797, 10498628)
- Ccl3 -> Ccr1 (secreted ligand; curators' verdict: correct; PMID 9115216, 12381680, 11170631, 9624164, 8530354, 10660125, 10202040, 7545673)
- Ccl3 -> Ccr5 (secreted ligand; curators' verdict: correct; PMID 12964882, 11170631, 16298345, 9790730, 11734558, 10364178, 11700073, 10477718)
- Ccl4 -> Ccr1 (secreted ligand; curators' verdict: correct; PMID 12381680, 8530354, 7594543)
- Ccl4 -> Ccr5 (secreted ligand; curators' verdict: correct; PMID 12964882, 16298345, 9790730, 12427015, 8663314)
- Ccl5 -> Ccr1 (secreted ligand; curators' verdict: correct; PMID 9624164, 8530354, 9289016, 11116158, 14637022, 12270118, 7545673)
- Ccl5 -> Ccr5 (secreted ligand; curators' verdict: correct; PMID 12964882, 10318947, 16298345, 9790730, 9289016, 8663314, 11116158, 14637022, 10477718)
- Ccl6 -> Ccr1 (secreted ligand; curators' verdict: correct; PMID 9346309, 9886417, 12381680, 9558365, 10660125)
- Ccl6 -> Ccr2 (secreted ligand; curators' verdict: correct; PMID 17364026)
- Ccl7 -> Ccr1 (secreted ligand; curators' verdict: correct; PMID 9115216, 12381680, 11994538, 8530354, 7545673)
- Ccl7 -> Ccr2 (secreted ligand; curators' verdict: correct; PMID 8530354, 9276730, 9346309, 12554737)
- Ccl7 -> Ccr5 (secreted ligand; curators' verdict: correct; PMID 16298345, 10477710)
- Ccl8 -> Ccr1 (secreted ligand; curators' verdict: correct; PMID 28362325)
- Ccl8 -> Ccr2 (secreted ligand; curators' verdict: correct; PMID 28362325)
- Ccl8 -> Ccr5 (secreted ligand; curators' verdict: correct; PMID 29037608)
- Ccl9 -> Ccr1 (secreted ligand; curators' verdict: correct; PMID 16304045)
- Cx3cl1 -> Cx3cr1 (both ligand; curators' verdict: correct; PMID 11432858, 14607932, 9931005, 9390561)
- Cx3cl1 -> Itga4+Itgb1 (membrane ligand; curators' verdict: correct; PMID 23125415)
- Cx3cl1 -> Itgav+Itgb3 (membrane ligand; curators' verdict: correct; PMID 23125415)
- Cxcl1 -> Cxcr2 (secreted ligand; curators' verdict: correct; PMID 1379593, 10188995, 8940121, 8702798, 8550564, 9260277)
- Cxcl10 -> Cxcr3 (secreted ligand; curators' verdict: correct; PMID 9064356, 12884299, 9660793, 15761110, 12571234, 10233762)
- Cxcl10 -> Sdc4 (secreted ligand; curators' verdict: correct; PMID 20484822)
- Cxcl12 -> Cxcr4 (secreted ligand; curators' verdict: correct; PMID 8752280, 12714578, 9551924, 9712844, 10233851, 8752281)
- Cxcl12 -> Cxcr7 (secreted ligand; curators' verdict: correct; PMID 16107333)
- Cxcl12 -> Sdc4 (secreted ligand; curators' verdict: correct; PMID 19695308)
- Cxcl16 -> Cxcr6 (both ligand; curators' verdict: correct; PMID 14625285, 11290797, 11017100)
- Cxcl2 -> Cxcr2 (secreted ligand; curators' verdict: correct; PMID 8702798)
- Ccl11 -> Ackr2 (secreted ligand; curators' verdict: incorrect)
- Ccl11 -> Ackr4 (secreted ligand; curators' verdict: incorrect)
- Ccl19 -> Ackr2 (secreted ligand; curators' verdict: incorrect; PMID 10706668)
- Ccl19 -> Ackr4 (secreted ligand; curators' verdict: incorrect)
- Ccl21a -> Ackr2 (secreted ligand; curators' verdict: incorrect; PMID 10706668)
- Ccl21a -> Ackr4 (secreted ligand; curators' verdict: incorrect)
- Ccl25 -> Ackr2 (secreted ligand; curators' verdict: incorrect; PMID 10706668)
- Ccl25 -> Ackr4 (secreted ligand; curators' verdict: incorrect)
- Ccl3 -> Ackr2 (secreted ligand; curators' verdict: incorrect)
- Ccl4 -> Ackr2 (secreted ligand; curators' verdict: incorrect; PMID 9405404)
- Ccl5 -> Ackr2 (secreted ligand; curators' verdict: incorrect; PMID 9405404)
- Ccl5 -> Ackr4 (secreted ligand; curators' verdict: incorrect; PMID 9469451)
- Ccl7 -> Ackr2 (secreted ligand; curators' verdict: incorrect; PMID 9364936, 9405404)
- Ccl7 -> Ackr4 (secreted ligand; curators' verdict: incorrect; PMID 10734104)
- Cxcl12 -> Ackr3 (secreted ligand; curators' verdict: incorrect; PMID 16107333, 20956518, 23396314)
- Cxcl12 -> Cd4 (secreted ligand; curators' verdict: incorrect; PMID 10600606)
- Cxcl12 -> Cxcr3 (secreted ligand; curators' verdict: incorrect)
- Ccl11 -> Cxcr3 (secreted ligand; curators' verdict: irrelevant)
- Ccl2 -> Ccr9 (secreted ligand; curators' verdict: irrelevant)
- Ccl2 -> Cxcr3 (secreted ligand; curators' verdict: irrelevant)
- Ccl5 -> Cxcr3 (secreted ligand; curators' verdict: irrelevant; PMID 9660793)
- Ccl5 -> Sdc1 (secreted ligand; curators' verdict: irrelevant; PMID 14637022)
- Ccl5 -> Sdc4 (secreted ligand; curators' verdict: irrelevant; PMID 14637022)
- Ccl7 -> Cxcr3 (secreted ligand; curators' verdict: irrelevant; PMID 9660793)
- Ccl1 -> Ccr8 (secreted ligand; curators' verdict: not expressed; PMID 12645948, 11154210, 16221874, 10419462, 12967681, 9211859)
- Ccl11 -> Ccr3 (secreted ligand; curators' verdict: not expressed; PMID 8642344, 9005985, 9276730, 10488147, 16339911, 12761559, 10854442, 9712872, 8609214, 8676064, 12149192)
- Ccl12 -> Ackr2 (secreted ligand; curators' verdict: not expressed; PMID 9364936, 9405404)
- Ccl12 -> Ackr4 (secreted ligand; curators' verdict: not expressed; PMID 10734104)
- Ccl12 -> Ccr1 (secreted ligand; curators' verdict: not expressed)
- Ccl12 -> Ccr10 (secreted ligand; curators' verdict: not expressed; PMID 9364936, 10706668)
- Ccl12 -> Ccr2 (secreted ligand; curators' verdict: not expressed; PMID 9287323, 9276730, 9346309, 12554737, 15207250, 10770925, 10529171)
- Ccl12 -> Ccr3 (secreted ligand; curators' verdict: not expressed; PMID 8642344)
- Ccl12 -> Ccr4 (secreted ligand; curators' verdict: not expressed; PMID 16421945)
- Ccl12 -> Ccr5 (secreted ligand; curators' verdict: not expressed)
- Ccl17 -> Ccr4 (secreted ligand; curators' verdict: not expressed; PMID 9169480, 9430724)
- Ccl17 -> Ccr8 (secreted ligand; curators' verdict: not expressed; PMID 12832759, 9521068)
- Ccl19 -> Ccr10 (secreted ligand; curators' verdict: not expressed; PMID 10706668)
- Ccl20 -> Ccr6 (secreted ligand; curators' verdict: not expressed; PMID 12964882, 9169459, 9294137, 12081481, 9223454)
- Ccl20 -> Cxcr3 (secreted ligand; curators' verdict: not expressed; PMID 9660793)
- Ccl22 -> Ccr4 (secreted ligand; curators' verdict: not expressed; PMID 9430724, 9933589, 9743322)
- Ccl24 -> Ccr2 (secreted ligand; curators' verdict: not expressed; PMID 15207250)
- Ccl24 -> Ccr3 (secreted ligand; curators' verdict: not expressed; PMID 10488147, 15207250, 16339911, 12218106)
- Ccl25 -> Ccr10 (secreted ligand; curators' verdict: not expressed; PMID 10706668)
- Ccl26 -> Ccr1 (secreted ligand; curators' verdict: not expressed; PMID 15039444)
- Ccl26 -> Ccr2 (secreted ligand; curators' verdict: not expressed; PMID 15207250)
- Ccl26 -> Ccr3 (secreted ligand; curators' verdict: not expressed; PMID 10488147, 15207250, 16339911)
- Ccl28 -> Ackr2 (secreted ligand; curators' verdict: not expressed; PMID 10781587)
- Ccl28 -> Ccr10 (secreted ligand; curators' verdict: not expressed; PMID 10781587, 10975800)
- Ccl28 -> Ccr3 (secreted ligand; curators' verdict: not expressed; PMID 12964882, 10975800)
- Ccl3 -> Ccr3 (secreted ligand; curators' verdict: not expressed; PMID 7594543)
- Ccl3 -> Ccr4 (secreted ligand; curators' verdict: not expressed; PMID 8573157)
- Ccl4 -> Ccr3 (secreted ligand; curators' verdict: not expressed; PMID 7622448)
- Ccl4 -> Ccr8 (secreted ligand; curators' verdict: not expressed; PMID 9521068)
- Ccl5 -> Ccr3 (secreted ligand; curators' verdict: not expressed; PMID 8642344, 9289016)
- Ccl5 -> Ccr4 (secreted ligand; curators' verdict: not expressed; PMID 12270118, 8573157)
- Ccl5 -> Gpr75 (secreted ligand; curators' verdict: not expressed; PMID 17001303)
- Ccl6 -> Ccr3 (secreted ligand; curators' verdict: not expressed)
- Ccl7 -> Ccr10 (secreted ligand; curators' verdict: not expressed; PMID 9364936)
- Ccl7 -> Ccr3 (secreted ligand; curators' verdict: not expressed)
- Cxcl1 -> Cxcr1 (secreted ligand; curators' verdict: not expressed; PMID 12964882, 1379593, 8702798, 9260277)
- Cxcl1 -> Xcr1 (secreted ligand; curators' verdict: not expressed; PMID 10518929)
- Cxcl10 -> Ccr3 (secreted ligand; curators' verdict: not expressed; PMID 11110785)
- Cxcl13 -> Ackr4 (secreted ligand; curators' verdict: not expressed; PMID 10706668)
- Cxcl13 -> Ccr10 (secreted ligand; curators' verdict: not expressed; PMID 10706668)
- Cxcl13 -> Cxcr3 (secreted ligand; curators' verdict: not expressed; PMID 11554781)
- Cxcl13 -> Cxcr5 (secreted ligand; curators' verdict: not expressed; PMID 9463416, 9486651)
- Cxcl2 -> Cxcr1 (secreted ligand; curators' verdict: not expressed)
- Cxcl5 -> Cxcr1 (secreted ligand; curators' verdict: not expressed; PMID 12964882, 9692902, 8702798, 10593335)
- Cxcl5 -> Cxcr2 (secreted ligand; curators' verdict: not expressed; PMID 12964882, 8702798, 9692902, 10593335)
- Cxcl9 -> Ccr3 (secreted ligand; curators' verdict: not expressed; PMID 11110785)
- Cxcl9 -> Cxcr3 (secreted ligand; curators' verdict: not expressed; PMID 12884299, 9660793, 15761110, 12782716)
- Pf4 -> Cxcr3 (secreted ligand; curators' verdict: not expressed; PMID 12782716)
- Pf4 -> Fgfr2 (secreted ligand; curators' verdict: not expressed; PMID 9558385)
- Pf4 -> Ldlr (secreted ligand; curators' verdict: not expressed)
- Pf4 -> Procr (secreted ligand; curators' verdict: not expressed; PMID 9395524)
- Pf4 -> Sdc2 (secreted ligand; curators' verdict: not expressed; PMID 7524669)
- Pf4 -> Thbd (secreted ligand; curators' verdict: not expressed)
- Ppbp -> Cxcr1 (secreted ligand; curators' verdict: not expressed; PMID 8137938, 8195702, 1427896)
- Ppbp -> Cxcr2 (secreted ligand; curators' verdict: not expressed; PMID 8702798, 8195702)
- Xcl1 -> Xcr1 (secreted ligand; curators' verdict: not expressed; PMID 9632725, 11446740)
- Ccl17 -> Ackr1 (secreted ligand; curators' verdict: scavenger)
- Ccl17 -> Ackr2 (secreted ligand; curators' verdict: scavenger; PMID 29469612)
- Ccl2 -> Ackr1 (secreted ligand; curators' verdict: scavenger; PMID 24890717)
- Ccl2 -> Ackr2 (secreted ligand; curators' verdict: scavenger; PMID 24890717)
- Ccl22 -> Ackr1 (secreted ligand; curators' verdict: scavenger; PMID 24013383)
- Ccl22 -> Ackr2 (secreted ligand; curators' verdict: scavenger)
- Ccl7 -> Ackr1 (secreted ligand; curators' verdict: scavenger; PMID 13679391)
- Cxcl1 -> Ackr1 (secreted ligand; curators' verdict: scavenger; PMID 28553950)
- Cxcl5 -> Ackr1 (secreted ligand; curators' verdict: scavenger; PMID 20643340)

Ligand-side genes: Ccl1 (C-C motif chemokine 1); Ccl11 (Eotaxin); Ccl12 (C-C motif chemokine 12); Ccl17 (C-C motif chemokine 17); Ccl19 (C-C motif chemokine 19); Ccl2 (C-C motif chemokine 2); Ccl20 (C-C motif chemokine 20); Ccl21a (C-C motif chemokine 21a); Ccl22 (C-C motif chemokine 22); Ccl24 (C-C motif chemokine 24); Ccl25 (C-C motif chemokine 25); Ccl26; Ccl28 (C-C motif chemokine 28); Ccl3 (C-C motif chemokine 3); Ccl4 (C-C motif chemokine 4); Ccl5 (C-C motif chemokine 5); Ccl6 (C-C motif chemokine 6); Ccl7 (C-C motif chemokine 7); Ccl8 (C-C motif chemokine 8); Ccl9 (C-C motif chemokine 9); Cx3cl1 (Fractalkine); Cxcl1 (Growth-regulated alpha protein); Cxcl10 (C-X-C motif chemokine 10); Cxcl12 (Stromal cell-derived factor 1); Cxcl13 (C-X-C motif chemokine 13); Cxcl16 (C-X-C motif chemokine 16); Cxcl2 (C-X-C motif chemokine 2); Cxcl5 (C-X-C motif chemokine 5); Cxcl9 (C-X-C motif chemokine 9); Pf4 (Platelet factor 4); Ppbp; Xcl1 (Lymphotactin)
Receptor genes: Ackr1 (Atypical chemokine receptor 1); Ackr2 (Atypical chemokine receptor 2); Ackr3 (Atypical chemokine receptor 3); Ackr4 (Atypical chemokine receptor 4); Ccr1 (C-C chemokine receptor type 1); Ccr10 (C-C chemokine receptor type 10); Ccr2 (C-C chemokine receptor type 2); Ccr3 (Probable C-C chemokine receptor type 3); Ccr4 (C-C chemokine receptor type 4); Ccr5 (C-C chemokine receptor type 5); Ccr6 (C-C chemokine receptor type 6); Ccr7 (C-C chemokine receptor type 7); Ccr8 (C-C chemokine receptor type 8); Ccr9 (C-C chemokine receptor type 9); Ccrl2 (C-C chemokine receptor-like 2); Cd4 (T-cell surface glycoprotein CD4); Cx3cr1 (CX3C chemokine receptor 1); Cxcr1 (C-X-C chemokine receptor type 1); Cxcr2 (C-X-C chemokine receptor type 2); Cxcr3 (C-X-C chemokine receptor type 3); Cxcr4 (C-X-C chemokine receptor type 4); Cxcr5 (C-X-C chemokine receptor type 5); Cxcr6 (C-X-C chemokine receptor type 6); Cxcr7; Fgfr2 (Fibroblast growth factor receptor 2); Gpr75 (Probable G protein-coupled receptor 75); Itga4 (Integrin alpha-4); Itgav (Integrin alpha-V); Itgb1 (Integrin beta-1); Itgb3 (Integrin beta-3); Ldlr (Low-density lipoprotein receptor); Procr (Endothelial protein C receptor); Sdc1 (Syndecan-1); Sdc2 (Syndecan-2); Sdc4 (Syndecan-4); Thbd (Thrombomodulin); Xcr1 (Chemokine XC receptor 1)